A KEGG ortholog group

Pathways
  IgSF CAM signaling (map04517)

This ortholog is leucine-rich repeat and fibronectin type-III domain-containing protein 4.
KEGG ortholog K16357
Symbol: LRFN4, SALM3

Genes in model organisms
  Homo sapiens (human): LRFN4
  Rattus norvegicus (rat): Lrfn4
